SPIKE map: Hearing related SIX1 Interaction (part 1 of 2)

Organism: Homo sapiens

Genes belonging to the Pax-Six-Eya-Dach regulatory network have been implicated in the development of the inner ear and its ganglion. Sixl is required for mouse auditory system development. During inner ear development, Sixl expression is first detected in the ventral region of the otic pit and later is restricted to the middle and ventral otic vesicle within which, respectively, the vestibular and auditory epithelia form. Sixl is also expressed in the vestibuloacoustic ganglion. At E15.5, Six1 is expressed in all sensory epithelia of the inner ear. Six1, as a key regulator of otic vesicle patterning at early embryogenesis, controls the expression domains of downstream otic genes responsible for respective inner ear structures. In addition, the Pax-Six-Eya-Dach pathway is involved in cell proliferation and survival.

Compartments: SPIKE_cell

Species
- Active_JUN: GeneID 3725
- Active_PAX8: GeneID 7849
- Active_CASP9: GeneID 842
- Active_MPG: GeneID 4350
- Active_CASP8: GeneID 841
- Active_CASP7: GeneID 840
- Active_STAT3: GeneID 6774
- Active_HES1: GeneID 3280
- Active_STAT1: GeneID 6772
- Active_NOTCH1: GeneID 4851
- Active_TNF: GeneID 7124
- Active_ARG1: GeneID 383
- Active_ESR1: GeneID 2099
- Active_XIAP: GeneID 331
- Active_IGF2: GeneID 3481
- Active_FGF3: GeneID 2248
- Active_FGF1: GeneID 2246
- Active_FGF2: GeneID 2247
- Active_CREBBP: GeneID 1387
- Active_ATF2: GeneID 1386
- Active_NEUROD1: GeneID 4760
- Active_BAD: GeneID 572
- Active_SIX1: GeneID 6495
- Active_SOX9: GeneID 6662
- Active_PAX3: GeneID 5077
- Active_PAX2: GeneID 5076
- Active_BID: GeneID 637
- Active_BAX: GeneID 581
- Active_DACH2: GeneID 117154
- Active_CDC37: GeneID 11140
- Active_FGFR2: GeneID 2263
- Active_CASP6: GeneID 839
- Active_TNFRSF1B: GeneID 7133
- Active_FGFR3: GeneID 2261
- Active_CASP3: GeneID 836
- Active_FGFR1: GeneID 2260
- Active_FOXI1: GeneID 2299
- Active_LFNG: GeneID 3955
- Active_FGF10: GeneID 2255
- Active_ATM: GeneID 472
- Active_STAT6: GeneID 6778
- Active_RAC1: GeneID 5879
- Active_FGF20: GeneID 26281
- Active_DACH1: GeneID 1602
- Active_WNT1: GeneID 7471
- Active_MAPK8: GeneID 5599
- Active_EGR1: GeneID 1958
- Active_GATA3: GeneID 2625
- Active_GSN: GeneID 2934
- Active_EGFR: GeneID 1956
- Active_RELA: GeneID 5970
- Active_DLX5: GeneID 1749
- Active_CDKN1C: GeneID 1028
- Active_CDKN1B: GeneID 1027
- Active_CDKN1A: GeneID 1026
- Active_PAX6: GeneID 5080
- Active_CTNNB1: GeneID 1499
- Active_TGFB1: GeneID 7040
- Active_OTX2: GeneID 5015
- Active_VDR: GeneID 7421
- Active_OTX1: GeneID 5013
- Active_GAP43: GeneID 2596
- Active_ID3: GeneID 3399
- Active_MAF: GeneID 4094
- Active_NFE2L2: GeneID 4780
- Active_TRADD: GeneID 8717
- Active_PDGFA: GeneID 5154
- Active_BCL2: GeneID 596
- Active_BCL2L1: GeneID 598
- Active_MIR433: GeneID 574034
- Active_GBX2: GeneID 2637
- Active_BMP4: GeneID 652
- Active_APC: GeneID 324
- Active_SP1: GeneID 6667
- Active_TP53: GeneID 7157
- Active_JAG1: GeneID 182
- Active_GDF15: GeneID 9518
- Active_EYA1: GeneID 2138
- Active_FOS: GeneID 2353
- Active_NTRK2: GeneID 4915
- Active_HMX3: GeneID 340784
- Active_PARP1: GeneID 142
- Active_MIR18A: GeneID 406953
- Active_MIR18B: GeneID 574033
- Active_MIR20B: GeneID 574032
- Active_MIR106A: GeneID 406899
- Active_MIR20A: GeneID 406982
- Active_MIR93: GeneID 407050
- Active_MIR106B: GeneID 406900
- Active_MIR17: GeneID 406952
- Active_MAPK1: GeneID 5594
- Active_MAPK3: GeneID 5595
- Active_MAPK4: GeneID 5596
- Active_MAPK6: GeneID 5597
- Active_MAPK7: GeneID 5598
- Active_MIR221: GeneID 407006
- Active_MIR222: GeneID 407007
- Active_PAX1: GeneID 5075
- Active_PAX9: GeneID 5083
- Active_PAX7: GeneID 5081
- Active_PAX5: GeneID 5079
- Active_PAX4: GeneID 5078
- Active_PDGFD: GeneID 80310
- Active_PDGFB: GeneID 5155
- Active_PDGFC: GeneID 56034
- Active_MAFA: GeneID 389692
- Active_MAFB: GeneID 9935
- Active_MAFF: GeneID 23764
- Active_MAFG: GeneID 4097
- Active_MAFK: GeneID 7975
- Active_FGF6: GeneID 2251
- Active_FGF5: GeneID 2250
- Active_FGF4: GeneID 2249
- Active_FGFR4: GeneID 2264
- Active_LYN: GeneID 4067
- Active_HCK: GeneID 3055
- Active_BLK: GeneID 640
- Active_SRC: GeneID 6714
- Active_FYN: GeneID 2534
- Active_YES1: GeneID 7525
- Active_LCK: GeneID 3932
- Active_FGR: GeneID 2268
- Active_RHOA: GeneID 387
- Active_RAC3: GeneID 5881
- Active_RAC2: GeneID 5880
- Active_CDC42: GeneID 998
- Active_RHOD: GeneID 29984
- Active_RHOU: GeneID 58480
- Active_RHOV: GeneID 171177
- Active_RHOC: GeneID 389
- Active_RHOJ: GeneID 57381
- Active_RHOT2: GeneID 89941
- Active_RHOB: GeneID 388
- Active_RND2: GeneID 8153
- Active_RHOG: GeneID 391
- Active_RND1: GeneID 27289
- Active_RND3: GeneID 390
- Active_RHOQ: GeneID 23433
- Active_RHOF: GeneID 54509
- Active_PAK7: GeneID 57144
- Active_PAK4: GeneID 10298
- Active_PAK1: GeneID 5058
- Active_PAK2: GeneID 5062
- Active_PAK6: GeneID 56924
- Active_PAK3: GeneID 5063
- Active_NAIP: GeneID 4671
- Active_BIRC2: GeneID 329
- Active_BIRC3: GeneID 330
- Active_BIRC5: GeneID 332
- Active_BIRC6: GeneID 57448
- Active_BIRC7: GeneID 79444
- Active_BIRC8: GeneID 112401
- Active_MAPK9: GeneID 5601
- Active_MAPK10: GeneID 5602
- cAMP
- Active_TNFRSF1A-RIPK1 INDUCED NOX1: symbol Active_TNFR1; GeneID 7124; GeneID 8717; GeneID 5879
- Active_platelet-derived growth factor receptor: symbol Active_PDGFR
- Active_protein kinase, cAMP-dependent: symbol Active_PKA__PRKAR1A_PRKACA__
- Active_TCF-BETA CATENIN: symbol Active_TCF_BETA_CATENIN
- Active_Ternary Complex Factor: symbol Active_TCF
- Active_Caseine Kinase 2: symbol Active_CK2
- Active_HSP90-CDC37 chaperone complex: symbol Active_HSP90_CDC37; GeneID 11140
- mir_17: GeneID 406953; GeneID 574033; GeneID 574032; GeneID 406899; GeneID 406982; GeneID 407050; GeneID 406900; GeneID 406952
- ERK - MAPKs: symbol ERK; GeneID 5594; GeneID 5595; GeneID 5596; GeneID 5597; GeneID 5598
- mir_221: GeneID 407006; GeneID 407007
- Paired axial (PAX): symbol PAX; GeneID 5075; GeneID 5083; GeneID 7849; GeneID 5081; GeneID 5080; GeneID 5079; GeneID 5077; GeneID 5076
- platelet-derived growth factors: symbol PDGF; GeneID 80310; GeneID 5155; GeneID 5154; GeneID 56034
- v-maf musculoaponeurotic fibrosarcoma oncogene homologs: symbol MAF; GeneID 4094; GeneID 389692; GeneID 9935; GeneID 23764; GeneID 4097; GeneID 7975
- fibroblast growth factors: symbol FGF; GeneID 2251; GeneID 2248; GeneID 2250; GeneID 2247; GeneID 2246; GeneID 2249; GeneID 26281; GeneID 2255
- fibroblast growth factor receptors: symbol FGFR; GeneID 2260; GeneID 2264; GeneID 2263; GeneID 2261
- Src kinases: symbol Src_kinases; GeneID 4067; GeneID 3055; GeneID 640; GeneID 6714; GeneID 2534; GeneID 7525; GeneID 3932; GeneID 2268
- Rho_GTPases: GeneID 387; GeneID 5881; GeneID 5880; GeneID 998; GeneID 5879; GeneID 29984; GeneID 58480; GeneID 171177
- p21-activated kinases: symbol PAK; GeneID 57144; GeneID 10298; GeneID 5058; GeneID 5062; GeneID 56924; GeneID 5063
- IAP/Birc family: symbol IAP_fam; GeneID 4671; GeneID 329; GeneID 330; GeneID 331; GeneID 332; GeneID 57448; GeneID 79444; GeneID 112401
- JNK1-3: symbol JNK; GeneID 5599; GeneID 5601; GeneID 5602
- NonActive_BID: GeneID 637
- NonActive_PAX8: GeneID 7849
- NonActive_RELA: GeneID 5970
- NonActive_CASP3: GeneID 836
- NonActive_NFE2L2: GeneID 4780
- NonActive_CTNNB1: GeneID 1499
- NonActive_CDKN1B: GeneID 1027
- NonActive_BCL2: GeneID 596
- NonActive_CASP7: GeneID 840
- NonActive_SP1: GeneID 6667
- NonActive_TNFRSF1B: GeneID 7133
- NonActive_XIAP: GeneID 331
- NonActive_JAG1: GeneID 182
- NonActive_WNT1: GeneID 7471
- NonActive_DLX5: GeneID 1749
- NonActive_Caseine Kinase 2: symbol NonActive_CK2
- NonActive_NOTCH1: GeneID 4851
- NonActive_GBX2: GeneID 2637
- NonActive_PAX2: GeneID 5076
- NonActive_HES1: GeneID 3280
- NonActive_SOX9: GeneID 6662
- NonActive_FGF20: GeneID 26281
- NonActive_BMP4: GeneID 652
- NonActive_JUN: GeneID 3725
- NonActive_FGF10: GeneID 2255
- NonActive_STAT1: GeneID 6772
- NonActive_FGF3: GeneID 2248
- NonActive_SIX1: GeneID 6495
- NonActive_GATA3: GeneID 2625
- NonActive_GSN: GeneID 2934
- NonActive_GAP43: GeneID 2596
- NonActive_TP53: GeneID 7157
- NonActive_STAT3: GeneID 6774
- NonActive_ATF2: GeneID 1386
- NonActive_BAX: GeneID 581
- NonActive_PARP1: GeneID 142
- NonActive_TCF-BETA CATENIN: symbol NonActive_TCF_BETA_CATENIN
- NonActive_APC: GeneID 324
- NonActive_CASP6: GeneID 839
- NonActive_CASP9: GeneID 842
- NonActive_EGR1: GeneID 1958
- NonActive_CDKN1C: GeneID 1028
- NonActive_platelet-derived growth factor receptor: symbol NonActive_PDGFR
- NonActive_ESR1: GeneID 2099
- NonActive_CDKN1A: GeneID 1026
- NonActive_FGFR1: GeneID 2260
- NonActive_FGFR4: GeneID 2264
- NonActive_FGFR2: GeneID 2263
- NonActive_FGFR3: GeneID 2261
- NonActive_PAK7: GeneID 57144
- NonActive_PAK4: GeneID 10298
- NonActive_PAK1: GeneID 5058
- NonActive_PAK2: GeneID 5062
- NonActive_PAK6: GeneID 56924
- NonActive_PAK3: GeneID 5063
- mRNA_ESR1: GeneID 2099
- mRNA_ARG1: GeneID 383
- mRNA_APC: GeneID 324
- mRNA_PAX2: GeneID 5076
- mRNA_EYA1: GeneID 2138
- mRNA_DACH1: GeneID 1602
- mRNA_SIX1: GeneID 6495
- mRNA_GATA3: GeneID 2625
- mRNA_EGR1: GeneID 1958
- mRNA_BCL2L1: GeneID 598
- mRNA_TGFB1: GeneID 7040
- mRNA_CDKN1A: GeneID 1026
- mRNA_PDGFA: GeneID 5154
- mRNA_NTRK2: GeneID 4915
- mRNA_IGF2: GeneID 3481
- mRNA_BMP4: GeneID 652
- mRNA_CDKN1B: GeneID 1027
- mRNA_TP53: GeneID 7157
- mRNA_JAG1: GeneID 182
- mRNA_NOTCH1: GeneID 4851
- mRNA_LFNG: GeneID 3955
- mRNA_OTX2: GeneID 5015
- mRNA_HMX3: GeneID 340784
- mRNA_DLX5: GeneID 1749
- mRNA_OTX1: GeneID 5013
- mRNA_FGF3: GeneID 2248
- mRNA_DACH2: GeneID 117154
- mRNA_EGFR: GeneID 1956
- mRNA_NFE2L2: GeneID 4780
- mRNA_BCL2: GeneID 596
- mRNA_ID3: GeneID 3399
- mRNA_MAF: GeneID 4094
- mRNA_GDF15: GeneID 9518
- mRNA_FOS: GeneID 2353
- mRNA_CTNNB1: GeneID 1499

Reactions
1. TNFRSF1A-RIPK1 INDUCED NOX1_containment: Active_TNF + Active_TRADD + Active_RAC1 <=> Active_TNFRSF1A-RIPK1 INDUCED NOX1
2. platelet-derived growth factor receptor_containment: (nothing) => Active_platelet-derived growth factor receptor
3. protein kinase, cAMP-dependent_containment: (nothing) => Active_protein kinase, cAMP-dependent
4. TCF-BETA CATENIN_containment: (nothing) => Active_TCF-BETA CATENIN
5. Ternary Complex Factor_containment: (nothing) => Active_Ternary Complex Factor
6. Caseine Kinase 2_containment: (nothing) => Active_Caseine Kinase 2
7. HSP90-CDC37 chaperone complex_containment: Active_CDC37 <=> Active_HSP90-CDC37 chaperone complex
8. Regulation_of_MAPK8_on_BID_using_N/A: NonActive_BID => Active_BID
   catalyst: Active_MAPK8
9. Regulation_of_NOTCH1_on_PAX8_using_Other: NonActive_PAX8 => Active_PAX8
   catalyst: Active_NOTCH1
10. Regulation_of_PKA (PRKAR1A-PRKACA )_on_RELA_using_Phosphorylation (phosphorylation): NonActive_RELA => Active_RELA
   catalyst: Active_protein kinase, cAMP-dependent
11. Regulation_of_XIAP_on_CASP3_using_Ubiquitination (ubiquitination): NonActive_CASP3 => Active_CASP3
   inhibitor: Active_XIAP
12. Regulation_of_CREBBP_on_NFE2L2_using_Physical Interaction (conformational transition): NonActive_NFE2L2 => Active_NFE2L2
   catalyst: Active_CREBBP
13. Regulation_of_CASP3_on_CTNNB1_using_Proteolytic Processing (degradation): NonActive_CTNNB1 => Active_CTNNB1
   inhibitor: Active_CASP3
14. Regulation_of_JAG1_on_CDKN1B_using_Other: NonActive_CDKN1B => Active_CDKN1B
   catalyst: Active_JAG1
15. Regulation_of_MAPK8_on_BCL2_using_Other: NonActive_BCL2 => Active_BCL2
   inhibitor: Active_MAPK8
16. Regulation_of_CASP3_on_CASP7_using_Proteolytic Processing (degradation): NonActive_CASP7 => Active_CASP7
   catalyst: Active_CASP3
17. Regulation_of_ATM_on_SP1_using_Phosphorylation (phosphorylation): NonActive_SP1 => Active_SP1
   catalyst: Active_ATM
18. Regulation_of_TNF_on_TNFRSF1B_using_Physical Interaction (conformational transition): NonActive_TNFRSF1B => Active_TNFRSF1B
   catalyst: Active_TNF
19. Regulation_of_CASP3_on_XIAP_using_Protein Degradation (degradation): NonActive_XIAP => Active_XIAP
   inhibitor: Active_CASP3
20. Regulation_of_WNT1_on_JAG1_using_Other: NonActive_JAG1 => Active_JAG1
   catalyst: Active_WNT1
21. Regulation_of_NOTCH1_on_WNT1_using_Other: NonActive_WNT1 => Active_WNT1
   catalyst: Active_NOTCH1
22. Regulation_of_WNT1_on_DLX5_using_Other: NonActive_DLX5 => Active_DLX5
   catalyst: Active_WNT1
23. Regulation_of_TP53_on_CK2_using_Physical Interaction (conformational transition): NonActive_Caseine Kinase 2 => Active_Caseine Kinase 2
   inhibitor: Active_TP53
24. Regulation_of_WNT1_on_NOTCH1_using_Other: NonActive_NOTCH1 => Active_NOTCH1
   catalyst: Active_WNT1
25. Regulation_of_WNT1_on_GBX2_using_Other: NonActive_GBX2 => Active_GBX2
   catalyst: Active_WNT1
26. Regulation_of_WNT1_on_PAX2_using_Other: NonActive_PAX2 => Active_PAX2
   catalyst: Active_WNT1
27. Regulation_of_WNT1_on_PAX8_using_Other: NonActive_PAX8 => Active_PAX8
   catalyst: Active_WNT1
28. Regulation_of_WNT1_on_HES1_using_Other: NonActive_HES1 => Active_HES1
   catalyst: Active_WNT1
29. Regulation_of_CASP9_on_CASP3_using_Proteolytic Processing (degradation): NonActive_CASP3 => Active_CASP3
   catalyst: Active_CASP9
30. Regulation_of_WNT1_on_SOX9_using_Other: NonActive_SOX9 => Active_SOX9
   catalyst: Active_WNT1
31. Regulation_of_CASP8_on_CASP3_using_Proteolytic Processing (degradation): NonActive_CASP3 => Active_CASP3
   catalyst: Active_CASP8
32. Regulation_of_MIR433_on_FGF20_using_N/A: NonActive_FGF20 => Active_FGF20
   inhibitor: Active_MIR433
33. Regulation_of_SIX1_on_BMP4_using_N/A: NonActive_BMP4 => Active_BMP4
   catalyst: Active_SIX1
34. Regulation_of_MAPK8_on_JUN_using_Phosphorylation (phosphorylation): NonActive_JUN => Active_JUN
   catalyst: Active_MAPK8
35. Regulation_of_SIX1_on_FGF10_using_Dephosphorylation (dephosphorylation): NonActive_FGF10 => Active_FGF10
   catalyst: Active_SIX1
36. Regulation_of_MAPK8_on_STAT1_using_Phosphorylation (phosphorylation): NonActive_STAT1 => Active_STAT1
   catalyst: Active_MAPK8
37. Regulation_of_SIX1_on_FGF3_using_Other: NonActive_FGF3 => Active_FGF3
   catalyst: Active_SIX1
38. Regulation_of_CK2_on_SIX1_using_Phosphorylation (phosphorylation): NonActive_SIX1 => Active_SIX1
   inhibitor: Active_Caseine Kinase 2
39. Regulation_of_SIX1_on_GATA3_using_Dephosphorylation (dephosphorylation): NonActive_GATA3 => Active_GATA3
   catalyst: Active_SIX1
40. Regulation_of_CASP3_on_GSN_using_Proteolytic Processing (degradation): NonActive_GSN => Active_GSN
   catalyst: Active_CASP3
41. Regulation_of_CK2_on_GAP43_using_Phosphorylation (phosphorylation): NonActive_GAP43 => Active_GAP43
   modifier: Active_Caseine Kinase 2
42. Regulation_of_CK2_on_TP53_using_Phosphorylation (phosphorylation): NonActive_TP53 => Active_TP53
   catalyst: Active_Caseine Kinase 2
43. Regulation_of_RAC1_on_STAT3_using_Physical Interaction (conformational transition): NonActive_STAT3 => Active_STAT3
   catalyst: Active_RAC1
44. Regulation_of_cAMP_on_ATF2_using_N/A: NonActive_ATF2 => Active_ATF2
   catalyst: cAMP
45. Regulation_of_MAPK8_on_BAX_using_Phosphorylation (phosphorylation): NonActive_BAX => Active_BAX
   catalyst: Active_MAPK8
46. Regulation_of_CASP3_on_PARP1_using_Proteolytic Processing (degradation): NonActive_PARP1 => Active_PARP1
   inhibitor: Active_CASP3
47. Regulation_of_APC_on_CTNNB1_using_Physical Interaction (conformational transition): NonActive_CTNNB1 => Active_CTNNB1
   inhibitor: Active_APC
48. Regulation_of_APC_on_TCF-BETA CATENIN_using_Physical Interaction (conformational transition): NonActive_TCF-BETA CATENIN => Active_TCF-BETA CATENIN
   inhibitor: Active_APC
49. Regulation_of_CK2_on_APC_using_Phosphorylation (phosphorylation): NonActive_APC => Active_APC
   catalyst: Active_Caseine Kinase 2
50. Regulation_of_VDR_on_CASP3_using_Other: NonActive_CASP3 => Active_CASP3
   catalyst: Active_VDR
51. Regulation_of_CASP3_on_CASP6_using_Proteolytic Processing (degradation): NonActive_CASP6 => Active_CASP6
   catalyst: Active_CASP3
52. Regulation_of_PKA (PRKAR1A-PRKACA )_on_APC_using_Phosphorylation (phosphorylation): NonActive_APC => Active_APC
   inhibitor: Active_protein kinase, cAMP-dependent
53. Regulation_of_CASP3_on_CASP9_using_Proteolytic Processing (degradation): NonActive_CASP9 => Active_CASP9
   catalyst: Active_CASP3
54. Regulation_of_BAD_on_BCL2_using_Physical Interaction (conformational transition): NonActive_BCL2 => Active_BCL2
   inhibitor: Active_BAD
55. Regulation_of_BCL2_on_BAX_using_Other: NonActive_BAX => Active_BAX
   inhibitor: Active_BCL2
56. Regulation_of_MAPK1_on_EGR1_using_N/A: NonActive_EGR1 => Active_EGR1
   catalyst: Active_MAPK1
57. Regulation_of_MAPK3_on_EGR1_using_N/A: NonActive_EGR1 => Active_EGR1
   catalyst: Active_MAPK3
58. Regulation_of_MAPK4_on_EGR1_using_N/A: NonActive_EGR1 => Active_EGR1
   catalyst: Active_MAPK4
59. Regulation_of_MAPK6_on_EGR1_using_N/A: NonActive_EGR1 => Active_EGR1
   catalyst: Active_MAPK6
60. Regulation_of_MAPK7_on_EGR1_using_N/A: NonActive_EGR1 => Active_EGR1
   catalyst: Active_MAPK7
61. Regulation_of_MAPK8_on_EGR1_using_N/A: NonActive_EGR1 => Active_EGR1
   catalyst: Active_MAPK8
62. Regulation_of_MAPK9_on_EGR1_using_N/A: NonActive_EGR1 => Active_EGR1
   catalyst: Active_MAPK9
63. Regulation_of_MAPK10_on_EGR1_using_N/A: NonActive_EGR1 => Active_EGR1
   catalyst: Active_MAPK10
64. Regulation_of_MIR221_on_CDKN1B_using_N/A: NonActive_CDKN1B => Active_CDKN1B
   inhibitor: Active_MIR221
65. Regulation_of_MIR222_on_CDKN1B_using_N/A: NonActive_CDKN1B => Active_CDKN1B
   inhibitor: Active_MIR222
66. Regulation_of_MIR221_on_CDKN1C_using_N/A: NonActive_CDKN1C => Active_CDKN1C
   inhibitor: Active_MIR221
67. Regulation_of_MIR222_on_CDKN1C_using_N/A: NonActive_CDKN1C => Active_CDKN1C
   inhibitor: Active_MIR222
68. Regulation_of_NAIP_on_CASP3_using_Physical Interaction (conformational transition): NonActive_CASP3 => Active_CASP3
   inhibitor: Active_NAIP
69. Regulation_of_BIRC2_on_CASP3_using_Physical Interaction (conformational transition): NonActive_CASP3 => Active_CASP3
   inhibitor: Active_BIRC2
70. Regulation_of_BIRC3_on_CASP3_using_Physical Interaction (conformational transition): NonActive_CASP3 => Active_CASP3
   inhibitor: Active_BIRC3
71. Regulation_of_XIAP_on_CASP3_using_Physical Interaction (conformational transition): NonActive_CASP3 => Active_CASP3
   inhibitor: Active_XIAP
72. Regulation_of_BIRC5_on_CASP3_using_Physical Interaction (conformational transition): NonActive_CASP3 => Active_CASP3
   inhibitor: Active_BIRC5
73. Regulation_of_BIRC6_on_CASP3_using_Physical Interaction (conformational transition): NonActive_CASP3 => Active_CASP3
   inhibitor: Active_BIRC6
74. Regulation_of_BIRC7_on_CASP3_using_Physical Interaction (conformational transition): NonActive_CASP3 => Active_CASP3
   inhibitor: Active_BIRC7
75. Regulation_of_BIRC8_on_CASP3_using_Physical Interaction (conformational transition): NonActive_CASP3 => Active_CASP3
   inhibitor: Active_BIRC8
76. Regulation_of_PDGFD_on_PDGFR_using_Physical Interaction (conformational transition): NonActive_platelet-derived growth factor receptor => Active_platelet-derived growth factor receptor
   catalyst: Active_PDGFD
77. Regulation_of_PDGFB_on_PDGFR_using_Physical Interaction (conformational transition): NonActive_platelet-derived growth factor receptor => Active_platelet-derived growth factor receptor
   catalyst: Active_PDGFB
78. Regulation_of_PDGFA_on_PDGFR_using_Physical Interaction (conformational transition): NonActive_platelet-derived growth factor receptor => Active_platelet-derived growth factor receptor
   catalyst: Active_PDGFA
79. Regulation_of_PDGFC_on_PDGFR_using_Physical Interaction (conformational transition): NonActive_platelet-derived growth factor receptor => Active_platelet-derived growth factor receptor
   catalyst: Active_PDGFC
80. Regulation_of_MIR221_on_ESR1_using_N/A: NonActive_ESR1 => Active_ESR1
   inhibitor: Active_MIR221
81. Regulation_of_MIR222_on_ESR1_using_N/A: NonActive_ESR1 => Active_ESR1
   inhibitor: Active_MIR222
82. Regulation_of_MIR18A_on_CDKN1A_using_N/A: NonActive_CDKN1A => Active_CDKN1A
   inhibitor: Active_MIR18A
83. Regulation_of_MIR18B_on_CDKN1A_using_N/A: NonActive_CDKN1A => Active_CDKN1A
   inhibitor: Active_MIR18B
84. Regulation_of_MIR20B_on_CDKN1A_using_N/A: NonActive_CDKN1A => Active_CDKN1A
   inhibitor: Active_MIR20B
85. Regulation_of_MIR106A_on_CDKN1A_using_N/A: NonActive_CDKN1A => Active_CDKN1A
   inhibitor: Active_MIR106A
86. Regulation_of_MIR20A_on_CDKN1A_using_N/A: NonActive_CDKN1A => Active_CDKN1A
   inhibitor: Active_MIR20A
87. Regulation_of_MIR93_on_CDKN1A_using_N/A: NonActive_CDKN1A => Active_CDKN1A
   inhibitor: Active_MIR93
88. Regulation_of_MIR106B_on_CDKN1A_using_N/A: NonActive_CDKN1A => Active_CDKN1A
   inhibitor: Active_MIR106B
89. Regulation_of_MIR17_on_CDKN1A_using_N/A: NonActive_CDKN1A => Active_CDKN1A
   inhibitor: Active_MIR17
90. Regulation_of_MIR18A_on_STAT3_using_N/A: NonActive_STAT3 => Active_STAT3
   inhibitor: Active_MIR18A
91. Regulation_of_MIR18B_on_STAT3_using_N/A: NonActive_STAT3 => Active_STAT3
   inhibitor: Active_MIR18B
92. Regulation_of_MIR20B_on_STAT3_using_N/A: NonActive_STAT3 => Active_STAT3
   inhibitor: Active_MIR20B
93. Regulation_of_MIR106A_on_STAT3_using_N/A: NonActive_STAT3 => Active_STAT3
   inhibitor: Active_MIR106A
94. Regulation_of_MIR20A_on_STAT3_using_N/A: NonActive_STAT3 => Active_STAT3
   inhibitor: Active_MIR20A
95. Regulation_of_MIR93_on_STAT3_using_N/A: NonActive_STAT3 => Active_STAT3
   inhibitor: Active_MIR93
96. Regulation_of_MIR106B_on_STAT3_using_N/A: NonActive_STAT3 => Active_STAT3
   inhibitor: Active_MIR106B
97. Regulation_of_MIR17_on_STAT3_using_N/A: NonActive_STAT3 => Active_STAT3
   inhibitor: Active_MIR17
98. Regulation_of_MAPK9_on_JUN_using_Phosphorylation (phosphorylation): NonActive_JUN => Active_JUN
   catalyst: Active_MAPK9
99. Regulation_of_MAPK10_on_JUN_using_Phosphorylation (phosphorylation): NonActive_JUN => Active_JUN
   catalyst: Active_MAPK10
100. Regulation_of_FGF6_on_FGFR1_using_Physical Interaction (conformational transition): NonActive_FGFR1 => Active_FGFR1
   catalyst: Active_FGF6
101. Regulation_of_FGF6_on_FGFR4_using_Physical Interaction (conformational transition): NonActive_FGFR4 => Active_FGFR4
   catalyst: Active_FGF6
102. Regulation_of_FGF6_on_FGFR2_using_Physical Interaction (conformational transition): NonActive_FGFR2 => Active_FGFR2
   catalyst: Active_FGF6
103. Regulation_of_FGF6_on_FGFR3_using_Physical Interaction (conformational transition): NonActive_FGFR3 => Active_FGFR3
   catalyst: Active_FGF6
104. Regulation_of_FGF3_on_FGFR1_using_Physical Interaction (conformational transition): NonActive_FGFR1 => Active_FGFR1
   catalyst: Active_FGF3
105. Regulation_of_FGF3_on_FGFR4_using_Physical Interaction (conformational transition): NonActive_FGFR4 => Active_FGFR4
   catalyst: Active_FGF3
106. Regulation_of_FGF3_on_FGFR2_using_Physical Interaction (conformational transition): NonActive_FGFR2 => Active_FGFR2
   catalyst: Active_FGF3
107. Regulation_of_FGF3_on_FGFR3_using_Physical Interaction (conformational transition): NonActive_FGFR3 => Active_FGFR3
   catalyst: Active_FGF3
108. Regulation_of_FGF5_on_FGFR1_using_Physical Interaction (conformational transition): NonActive_FGFR1 => Active_FGFR1
   catalyst: Active_FGF5
109. Regulation_of_FGF5_on_FGFR4_using_Physical Interaction (conformational transition): NonActive_FGFR4 => Active_FGFR4
   catalyst: Active_FGF5
110. Regulation_of_FGF5_on_FGFR2_using_Physical Interaction (conformational transition): NonActive_FGFR2 => Active_FGFR2
   catalyst: Active_FGF5
111. Regulation_of_FGF5_on_FGFR3_using_Physical Interaction (conformational transition): NonActive_FGFR3 => Active_FGFR3
   catalyst: Active_FGF5
112. Regulation_of_FGF2_on_FGFR1_using_Physical Interaction (conformational transition): NonActive_FGFR1 => Active_FGFR1
   catalyst: Active_FGF2
113. Regulation_of_FGF2_on_FGFR4_using_Physical Interaction (conformational transition): NonActive_FGFR4 => Active_FGFR4
   catalyst: Active_FGF2
114. Regulation_of_FGF2_on_FGFR2_using_Physical Interaction (conformational transition): NonActive_FGFR2 => Active_FGFR2
   catalyst: Active_FGF2
115. Regulation_of_FGF2_on_FGFR3_using_Physical Interaction (conformational transition): NonActive_FGFR3 => Active_FGFR3
   catalyst: Active_FGF2
116. Regulation_of_FGF1_on_FGFR1_using_Physical Interaction (conformational transition): NonActive_FGFR1 => Active_FGFR1
   catalyst: Active_FGF1
117. Regulation_of_FGF1_on_FGFR4_using_Physical Interaction (conformational transition): NonActive_FGFR4 => Active_FGFR4
   catalyst: Active_FGF1
118. Regulation_of_FGF1_on_FGFR2_using_Physical Interaction (conformational transition): NonActive_FGFR2 => Active_FGFR2
   catalyst: Active_FGF1
119. Regulation_of_FGF1_on_FGFR3_using_Physical Interaction (conformational transition): NonActive_FGFR3 => Active_FGFR3
   catalyst: Active_FGF1